Organism: Homo sapiens
EC: 3.6.4.13
Specific function: ATP-dependent RNA helicase which is a subunit of the eIF4F complex involved in cap recognition and is required for mRNA binding to ribosome. In the current model of translation initiation, eIF4A unwinds RNA secondary structures in the 5'-UTR of mRNAs which is necessary to allow efficient binding of the small ribosomal subunit, and subsequent scanning for the initiator codon.

Associated metabolites:
Adenosine triphosphate; Water; ADP; Phosphate

Pathways:
Nucleocytoplasmic transport (map03013)

Gene Ontology:
Biological process: nuclear-transcribed mRNA poly(A) tail shortening; translational initiation; cytokine-mediated signaling pathway; virus-host interaction; organ regeneration
Cellular component: cytosol; eukaryotic translation initiation factor 4F complex
Molecular function: translation initiation factor activity; mRNA binding; helicase activity; translation factor activity, nucleic acid binding; ATP-dependent helicase activity; RNA cap binding; ATP binding

Protein: Eukaryotic initiation factor 4A-I (gene EIF4A1, UniProt P60842, HMDBP11793, locus 17p13); also called eIF-4A-I, eIF4A-I, ATP-dependent RNA helicase eIF4A-1